Target: ARHGAP20
Organism: Homo sapiens
Identifier: Q9P2F6
Protein name: Rho GTPase-activating protein 20

Regulation collected from pathway and interaction resources:
1. Signalling regulators without a cited paper, each activates ARHGAP20: PAK1 [Wang]

Intercellular roles and location: intracellular